Anaplastic Lymphoma Kinase (ALK) as a therapeutic target in non-small cell lung cancer
Anaplastic Lymphoma Kinase (ALK) as a therapeutic target in non-small cell lung cancer. Wade T. Iams, et al. Cancer J. ;21(5):378-382. PMC5242382, F1

The EML4-ALK fusion is formed via an abnormal rearrangement on chromosome 2 which juxtaposes part of the N-terminus of EML4 to a portion of the C-terminus of ALK. The N-terminus of EML4 contains a coiled-coiled domain, which mediates EML4-ALK dimerization. Dimerization has been shown to be critical for EML4-ALK activity (Soda M, Choi YL, Enomoto M, et al. Identification of the transforming EML4-ALK fusion gene in non-small-cell lung cancer. Nature 2007:561–6). The ALK portion of the fusion contains the entire ALK tyrosine kinase domain. EML4-ALK is the most common ALK fusion described in lung cancer to date, however, other ALK fusions partners have also been described. EML4-ALK fusion proteins are clients of the heat shock protein-90 (HSP-90) chaperone, and they signal downstream through the mitogen activated protein kinase (MAPK) pathway, the phosphatidyl-inositol-3-kinase (PI3K)-AKT pathway, and the JAK-STAT pathway to mediate pleiotropic pro-growth and pro-survival effects.

Automatic matches of the figure's words to Homo sapiens gene names (unchecked): HSP90B1, HSP90AB1, MAPK14, MAPK1, MAPK3, MAPK13, TRAP1, MAPK11, MAPK10, MAPK12, MAPK8, EML4, ALK, MAPK9
